1-hexadecanoyl-2-(11Z,14Z,17Z-eicosatrienoyl)-sn-glycero-3-phosphocholine + cholesterol = (11Z,14Z,17Z-eicosatrienoyl)-cholesterol + 1-hexadecanoyl-sn-glycero-3-phosphocholine
Rhea reaction RHEA:53516

Left side:
- 1-hexadecanoyl-2-(11Z,14Z,17Z-eicosatrienoyl)-sn-glycero-3-phosphocholine [1-hexadecanoyl-2-[(11Z,14Z,17Z)-icosatrienoyl]-sn-glycero-3-phosphocholine]: CHEBI:137411; formula C44H82NO8P, charge 0; SMILES CC/C=C\C/C=C\C/C=C\CCCCCCCCCC(=O)O[C@H](COC(=O)CCCCCCCCCCCCCCC)COP(=O)([O-])OCC[N+](C)(C)C
- cholesterol: CHEBI:16113; formula C27H46O, charge 0; SMILES CC(C)CCC[C@@H](C)[C@H]1CC[C@H]2[C@@H]3CC=C4C[C@@H](O)CC[C@]4(C)[C@H]3CC[C@]12C
Right side:
- (11Z,14Z,17Z-eicosatrienoyl)-cholesterol [cholesteryl (11Z,14Z,17Z)-icosatrienoate]: CHEBI:137412; formula C47H78O2, charge 0; SMILES CC/C=C\C/C=C\C/C=C\CCCCCCCCCC(=O)O[C@H]1CC[C@@]2(C)C(=CC[C@H]3[C@@H]4CC[C@H]([C@H](C)CCCC(C)C)[C@@]4(C)CC[C@@H]32)C1
- 1-hexadecanoyl-sn-glycero-3-phosphocholine: CHEBI:72998; formula C24H50NO7P, charge 0; SMILES CCCCCCCCCCCCCCCC(=O)OC[C@@H](O)COP(=O)([O-])OCC[N+](C)(C)C
Reaction SMILES (left to right): CC/C=C\C/C=C\C/C=C\CCCCCCCCCC(=O)O[C@H](COC(=O)CCCCCCCCCCCCCCC)COP(=O)([O-])OCC[N+](C)(C)C.[H][C@@]12C/C=C3/C[C@@H](O)CC[C@]3(C)[C@@]1([H])CC[C@@]1(C)[C@@]2([H])CC[C@]1([H])[C@H](C)CCCC(C)C>>[H][C@@]12C/C=C3/C[C@@H](OC(=O)CCCCCCCCC/C=C\C/C=C\C/C=C\CC)CC[C@]3(C)[C@@]1([H])CC[C@@]1(C)[C@@]2([H])CC[C@]1([H])[C@H](C)CCCC(C)C.CCCCCCCCCCCCCCCC(=O)OC[C@@H](O)COP(=O)([O-])OCC[N+](C)(C)C
Status: approved, chemically balanced.
Gene Ontology function: GO:0004607 phosphatidylcholine-sterol O-acyltransferase activity
Specific form of: a 1-hexadecanoyl-2-acyl-sn-glycero-3-phosphocholine + cholesterol = a cholesterol ester + 1-hexadecanoyl-sn-glycero-3-phosphocholine (RHEA:53452)

Enzymes curated in Swiss-Prot (5 proteins, 5 organisms):
- Homo sapiens (Human): LCAT, Phosphatidylcholine-sterol acyltransferase (P04180; physiological direction left-to-right; experimental; PMID:14636062)
- Mus musculus (Mouse): Lcat, Phosphatidylcholine-sterol acyltransferase (P16301; physiological direction left-to-right; by similarity)
- Oryctolagus cuniculus (Rabbit): LCAT, Phosphatidylcholine-sterol acyltransferase (P53761; physiological direction left-to-right; by similarity)
- Rattus norvegicus (Rat): Lcat, Phosphatidylcholine-sterol acyltransferase (P18424; physiological direction left-to-right; by similarity)
- Sus scrofa (Pig): LCAT, Phosphatidylcholine-sterol acyltransferase (P30930; physiological direction left-to-right; by similarity)

Literature: PMID:14636062
